Biosynthesis of trichobrasilenol, xylarenic acid B, brasilane A, brasilane F and 2 more in Annulohypoxylon truncatum

Organism: Annulohypoxylon truncatum (NCBI taxon 327061)
Biosynthetic class: terpene
Locus: MT383109.1. Evidence linking the locus to the compound: Heterologous expression
Annotation: completeness unknown, quality questionable.

Compounds
- trichobrasilenol: SMILES C/C(CO)=C1/CC(C)(C)C[C@H]2[C@@H](C)CC[C@H]12; database ids npatlas:NPA025694, pubchem:146682173
- xylarenic acid B: SMILES CC(C(=O)O)=C1CC(C)(C)C[C@@H]2[C@@H]1C[C@@H](O)[C@@H]2C; database ids npatlas:NPA010614, pubchem:4787195
- brasilane A: SMILES CC1CCC\2C1CC(C/C2=C(/C)\CO[C@@H]3[C@@H]([C@H]([C@@H]([C@H](O3)CO)O)O)NC(=O)C)(C)C; database ids pubchem:139583101
- brasilane F: SMILES CC(CO)=C1CC(C)(C)C[C@@H]2[C@@H]1C[C@@H](O)[C@@H]2C; database ids npatlas:NPA033047
- brasilane E: SMILES CC(=O)N[C@H]1[C@@H](OC[C@@]2(C=O)O[C@@]23CC(C)(C)C[C@H]2[C@@H](C)CC[C@@H]23)O[C@H](CO)[C@@H](O)[C@@H]1O; database ids npatlas:NPA033046
- brasilane D: SMILES CC(=O)N[C@H]1[C@@H](OC/C(CO)=C2\CC(C)(C)C[C@H]3[C@@H](C)CC[C@H]23)O[C@H](CO)[C@@H](O)[C@@H]1O; database ids npatlas:NPA033045

Genes, in cluster order
- braA (QOE88883.1; 375 aa, + strand): brasilane synthase. predicted role: biosynthetic; domains Terpene_synth_C
- braB (QOE88884.1; 421 aa, - strand): N-acetylglucosamine transferase
- braC (QOE88885.1; 504 aa, + strand): cytochrome P450 monooxygenase. predicted role: biosynthetic, additional; domains p450; EC 1.14.14.1
- braD (QOE88886.1; 245 aa, - strand): hypothetical protein
- braE (QOE88887.1; 1481 aa, - strand): ABC transporter. predicted role: transport

References: PMID 32936132